fenpropidine
Mus musculus, Comparative Toxicogenomics Database, MeSH C063198

Fenpropidine results in increased expression of mRNA:
- Aldh1a2, Cyp26a1, Msmo1, Nes, Tubb3 (PMID 34737147)

Fenpropidine results in decreased expression of mRNA:
- Myh6, Nkx2-5 (PMID 34737147)

Fenpropidine results in decreased expression of protein:
- Myh14 (PMID 34737147)

Fenpropidine results in increased expression of protein:
- Tfap2a (PMID 34737147)

Effects on cell and tissue processes:
- fenpropidine results in increased negative regulation of cardiac muscle cell contraction, in Embryonic Stem Cells, Myocytes, Cardiac, Embryoid Bodies (PMID 34737147)
- fenpropidine results in increased negative regulation of cardiac muscle cell differentiation, in Embryonic Stem Cells, Myocytes, Cardiac, Embryoid Bodies (PMID 34737147)
- fenpropidine results in increased negative regulation of cell population proliferation, in Embryonic Stem Cells (PMID 34737147)
